Pathway figure: Ripening of Pomegranate Skin as Revealed by Developmental Transcriptomics
Paper: Ripening of Pomegranate Skin as Revealed by Developmental Transcriptomics. Idit Ginzberg, et al. Cells. 2022 Jul;11(14):2215. PMC9320897, F3

Caption: ABA metabolism in pomegranate skin. Illustration of the metabolic pathway combined with heatmap visualization of differentially expressed genes in the skin of early (left column), mid-growth (middle column), and ripening (right column) fruit. Genes involved in each metabolic step are represented by their respective gene IDs. The color index indicates upregulation (red) or downregulation (blue) of a gene relative to the group of genes putatively encoding the same function; expression level values and full gene names are given in .
